CSRP1: pathway-derived functional interactions
Reactome functional interaction network. Organism: Homo sapiens.

CSRP1 is acted on by [expression control] CEBPA, CEBPB, NFKB1, REL, RELA, STAT3.